Organism: Escherichia coli O139:H28 (strain E24377A / ETEC)

Sub-pathway: GMP from guanine
Step 1 of 1: Xanthine-guanine phosphoribosyltransferase, gene gpt (EcE24377A_0270), UniProt A7ZHZ7, EC 2.4.2.-, 2.4.2.22
  guanine + 5-phospho-alpha-D-ribose 1-diphosphate => GMP + diphosphate [RHEA:25424]
  xanthine + 5-phospho-alpha-D-ribose 1-diphosphate => XMP + diphosphate [RHEA:10800]
  hypoxanthine + 5-phospho-alpha-D-ribose 1-diphosphate => IMP + diphosphate [RHEA:17973]
  Cofactors: Mg(2+)
  Location: Cell inner membrane; Peripheral membrane protein
  Evidence for the pathway: by sequence model

Pathway: GMP biosynthesis via salvage pathway (purine metabolism) in Escherichia coli O139:H28 (strain E24377A / ETEC).
